DOF2 regulon
Arabidopsis thaliana, AGRIS AtRegNet

Regulator gene: AT3G21270, DOF zinc finger protein 2

Targets (1):
- REV (AT5G60690), Homeobox-leucine zipper family protein / lipid-binding START domain-containing protein: direct, Taylor-Teeples et al. 2014, PMID 25533953
